ZNF426: innate immunity interactions
Curated in InnateDB. Organism: Homo sapiens.

- ZNF426 interacts with ELAVL1 (physical association; ZNF426 rna). anti bait coimmunoprecipitation, epithelial cell, cervical cancer cell line, PMID 19322201